# Testis-specific serine/threonine-protein kinase 1 (gene TSSK1B, UniProt Q3SZW1, BMDBP00462)

Organism: Bos taurus
Type: enzyme
EC: 2.7.11.1
General function: Involved in ATP binding
Specific function: Testis-specific serine/threonine-protein kinase required during spermatid development. Phosphorylates 'Ser-288' of TSKS. Involved in the late stages of spermatogenesis, during the reconstruction of the cytoplasm. During spermatogenesis, required for the transformation of a ring-shaped structure around the base of the flagellum originating from the chromatoid body (By similarity).

## Associated metabolites
Magnesium